Reaction: L-Cysteinal + NAD+ + H2O <=> L-Cysteate + NADH + H+
KEGG reaction R13672

Equation:
L-Cysteinal + NAD+ + H2O <=> L-Cysteate + NADH + H+

Enzymes:
- L-cysteinolate dehydrogenase (EC 1.1.1.446)

Orthologs:
- L-cysteinolate dehydrogenase (claB, hpsN, K29130)

Comment:
- the second step of two-step reaction (see R13674, R13671+R13672)
